MNXR110295: R06490

Reaction: dTDP-L-oleandrose + Avermectin A1a aglycone = dTDP + 3 H(+) + Avermectin A1a monosaccharide
Mass and charge balanced.
Compounds:
- dTDP-L-oleandrose (MNXM1082; chebi:29732), C17H28N2O14P2, charge 0, SMILES CO[C@H]1C[C@@H](OP(=O)(O)OP(=O)(O)OC[C@H]2O[C@@H](N3C=C(C)C(=O)NC3=O)C[C@@H]2O)O[C@@H](C)[C@@H]1O
- Avermectin A1a aglycone (MNXM7086; chebi:29523), C35H50O8, charge 0, SMILES CCC(C)[C@H]1O[C@]2(C=C[C@@H]1C)C[C@@H]1C[C@@H](C/C=C(\C)[C@@H](O)[C@@H](C)/C=C/C=C3\CO[C@@H]4[C@H](OC)C(C)=C[C@@H](C(=O)O1)[C@]34O)O2
- dTDP (MNXM152; chebi:58369), C10H13N2O11P2, charge -3, SMILES CC1=CN([C@H]2C[C@H](O)[C@@H](COP(=O)([O-])OP(=O)([O-])[O-])O2)C(=O)NC1=O
- H(+) (MNXM1; mnx:PROTON), H, charge 1, SMILES [H+]
- Avermectin A1a monosaccharide (MNXM7087; chebi:29524), C42H62O11, charge 0, SMILES CCC(C)[C@H]1O[C@]2(C=C[C@@H]1C)C[C@@H]1C[C@@H](C/C=C(\C)[C@@H](O[C@H]3C[C@H](OC)[C@@H](O)[C@H](C)O3)[C@@H](C)/C=C/C=C3\CO[C@@H]4[C@H](OC)C(C)=C[C@@H](C(=O)O1)[C@]34O)O2
EC numbers: 2.4.1.-

The same reaction in each source database:
- KEGG R06490: Avermectin A1a aglycone + dTDP-L-oleandrose <=> Avermectin A1a monosaccharide + dTDP
- ModelSEED rxn04351 (R06490): dTDP-L-oleandrose + Avermectin A1a aglycone = dTDP + Avermectin A1a monosaccharide
